SynGO synapse annotation of Kctd12b
Organism: Mus musculus
Type: Gene Ontology causal activity model
Rationale: - K+-channel tetramerization domain-containing proteins (KCTDs) are auxiliary GABAB receptor (GBR) subunits. - Experiments were performed at the synaptic connection from medial habenula (MHb) to interpeduncular nucleus (IPN). - pre-embedding immunogold labeling, imaged with TEM. "In MHb terminals in the rostral IPN, Cav2.3 and KCTD12b showed similar localization patterns, with peak particle densities in the active zone and a gradual decrease in density with increased distance from the active zone (Figure 3A,E)." - Figure 2C: immunolabeling of WT and KCTD12b KO mice shows antibody specificity. Experimental description: Wild-type C57BL/6J mice(Jax, Bar Harbor, ME; #000664) purchased from Jackson Laboratory. Potassium channel tetramerisation domain-containing 12b Antibody: anti-KCTD12b (polyclonal, raised against a synthetic peptide comprised of the N-terminal amino acids 1-16 of KCTD12b) (1 ug/ul, 1 O/N, Bettler lab, Univ. Basel)
Gene products: Kctd12b

Annotated activities:
1. activity of Kctd12b [PMID 33913808]
   occurs in: presynaptic active zone membrane [PMID 33913808]